MNXR200744: reaction in the MetaNetX namespace

Reaction: a cobamide (MNXM1136109) [side 1] + H(+) (MNXM1) [side 1] + ADP (MNXM40333) [side 1] + phosphate (MNXM9) [side 1] = a cobamide (MNXM1136109) [side 2] + ATP (MNXM3) [side 1] + H2O (WATER) [side 1]
Mass and charge balanced. Transport between compartments.
Compounds:
- a cobamide (MNXM1136109; metacycM:Cobamides), C48H71CoN11O11P*2, charge 0, SMILES [*][Co-2]1234[*]OP(=O)([O-])O[C@H](C)CNC(=O)CC[C@@]5(C)C6=C(C)C7=[N+]1C(=CC1=[N+]2C(=C(C)C2=[N+]3[C@@](C)([C@@H]([C@@H]5CC(N)=O)N64)[C@@](C)(CC(N)=O)[C@@H]2CCC(N)=O)[C@@](C)(CC(N)=O)[C@@H]1CCC(N)=O)C(C)(C)[C@@H]7CCC(N)=O
- H(+) (MNXM1; mnx:PROTON), H, charge 1, SMILES [H+]
- ADP (MNXM40333; chebi:456216), C10H12N5O10P2, charge -3, SMILES NC1=NC=NC2=C1N=CN2[C@@H]1O[C@H](COP(=O)([O-])OP(=O)([O-])[O-])[C@@H](O)[C@H]1O
- phosphate (MNXM9; chebi:43474), HO4P, charge -2, SMILES [H]OP(=O)([O-])[O-]
- ATP (MNXM3; chebi:30616), C10H12N5O13P3, charge -4, SMILES NC1=NC=NC2=C1N=CN2[C@@H]1O[C@H](COP(=O)([O-])OP(=O)([O-])OP(=O)([O-])[O-])[C@@H](O)[C@H]1O
- H2O (WATER; mnx:WATER), H2O, charge 0, SMILES [H]O[H]

The same reaction in each source database:
- MetaCyc TRANS-RXN2G6Z-78: a cobamide [outside] + ATP [inside] + H2O [inside] => a cobamide [inside] + ADP [inside] + phosphate [inside] + H+ [inside]
